OptFlux repository model iSR432: Other
Organism: an organism that the file does not name
2 reactions.

1. nitrogenase, EC 1.18.6.1
   32 ATP C10H12N5O13P3 + 8 Ferredoxin (reduced) 2[4Fe-4S] + 32 H2O + Nitrogen => 32 ADP C10H12N5O10P2 + 8 Ferredoxin (oxidized) 2[4Fe-4S] + 6 H+ + Hydrogen + 2 Ammonium + 32 Phosphate  (cytosol)

2. ferredoxinhydrogenase, EC 1.12.7.2
   2 Ferredoxin (reduced) 2[4Fe-4S] + 2 H+ <=> Hydrogen + 2 Ferredoxin (oxidized) 2[4Fe-4S]  (cytosol)